# pyruvate decarboxylation to acetyl CoA (PW002083)

Organism: Escherichia coli K-12 MG1655
Source: ECMDB

## Proteins
Dihydrolipoyl dehydrogenase (lpdA, b0116, P0A9P0); Dihydrolipoyllysine-residue acetyltransferase component of pyruvate dehydrogenase complex (aceF, b0115, P06959); Pyruvate dehydrogenase E1 component (aceE, b0114, P0AFG8)

## Metabolites
Acetyl-CoA; Carbon dioxide; Coenzyme A; Hydrogen ion; NAD; NADH; Pyruvic acid